Organism: Pan troglodytes (Chimpanzee)

Sub-pathway: IMP from hypoxanthine
Step 1 of 1: Hypoxanthine-guanine phosphoribosyltransferase, gene HPRT1, UniProt A5A6I1, EC 2.4.2.8
  hypoxanthine + 5-phospho-alpha-D-ribose 1-diphosphate => IMP + diphosphate [RHEA:17973]
  guanine + 5-phospho-alpha-D-ribose 1-diphosphate => GMP + diphosphate [RHEA:25424]
  Cofactors: Mg(2+)
  Location: Cytoplasm
  Function: Converts guanine to guanosine monophosphate, and hypoxanthine to inosine monophosphate. Transfers the 5-phosphoribosyl group from 5-phosphoribosylpyrophosphate onto the purine. Plays a central role in the generation of purine nucleotides through the purine salvage pathway (By similarity).

Pathway: IMP biosynthesis via salvage pathway (purine metabolism) in Pan troglodytes (Chimpanzee).
